ING3: pathway-derived functional interactions
Reactome functional interaction network. Organism: Homo sapiens.

- ING3 acts on [catalysis] H4C1.
- ING3 is acted on by [expression control] EP300, GATA2, NFYA, NFYB, SIX5.
- ING3 is functionally linked, without direction, to [same complex] ACTB, ACTL6A, BRD8, DMAP1, EP400, EPC1, KAT5, MEAF6, MORF4L1, MORF4L2, MRGBP, RUVBL1, RUVBL2, TRRAP, VPS72, YEATS4.